Pathway: acetyl-CoA biosynthesis
Organism: Fusobacterium nucleatum subsp. nucleatum (strain ATCC 25586 / DSM 15643 / BCRC 10681 / CIP 101130 / JCM 8532 / KCTC 2640 / LMG 13131 / VPI 4355)

Class: Metabolic intermediate biosynthesis

Sub-pathway: acetyl-CoA from acetate
Step 1 of 2: Acetate kinase, gene ackA (FN1171), UniProt Q8RED7, EC 2.7.2.1
  acetate + ATP = acetyl phosphate + ADP [RHEA:11352]
  Cofactors: Mg(2+), Mn(2+)
  Location: Cytoplasm
  Evidence for the pathway: by sequence model
